p-Cumate (cpd03985) in ModelSEED biochemistry

formula C10H11O2, charge -1, mass 163.0; SMILES CC(C)c1ccc(C(=O)[O-])cc1; InChIKey CKMXAIVXVKGGFM-UHFFFAOYSA-M

Synonyms: 4-(1-methylethyl)benzoate; 4-(propan-2-yl)benzoate; 4-isopropylbenzoate; 4-isopropylbenzoic acid; cuminic acid

KEGG C06578; MetaCyc CPD-1004; ChEBI 25822

Formed in:
- H2O + NAD + Cuminaldehyde => NADH + 2 H+ + p-Cumate (rxn03550, EC 1.2.1.29)
Consumed in:
- NADH + O2 + H+ + p-Cumate => NAD + cis-2,3-Dihydroxy-2,3-dihydro-p-cumate (rxn03561, EC 1.13.11.-, 1.14.12.-)